Source: MetaCyc pathway diagram

Processes:
1. UDP-α-D-xylose + paromamine => H+ + gentamicin A2 + UDP
   catalysed by: GntD
2. SAM + glu + gentamicin A2 + O2 => SAH + gentamicin A + hydrogen peroxide + 2-oxoglutarate + H+
   catalysed by: GntE
3. SAM + gentamicin A => SAH + gentamicin X2 + H+
4. gentamicin X2 + SAM => G-418 + SAH + H+
   catalysed by: GntK
5. glu + G-418 + O2 => 2-oxoglutarate + JI-20B + hydrogen peroxide
6. JI-20B + 2 A(H2) => gentamicin C2 + 2 H2O + 2 A
7. SAM + gentamicin C2 => H+ + gentamicin C1 + SAH
8. O2 + glu + gentamicin X2 => JI-20A + 2-oxoglutarate + hydrogen peroxide
9. ATP + JI-20A => 3'-phospho-JI-20A + ADP + H+
   catalysed by: GntI
10. 2 A(H2) + 3'-phospho-JI-20A => 2 A + gentamicin C1a + H2O + phosphate
11. gentamicin C1a + SAM => H+ + gentamicin C2b + SAH
12. gentamicin C2 => gentamicin C2a

The pathway described above is: gentamicin biosynthesis

Identifier: PWY-7025
